A compound

[Properties]
* Formula: C19H29ClO
* Exact mass: 308.1907
* Mol weight: 308.886

The compound described above: 3beta-Chloro-5-androsten-17beta-ol
KEGG compound C15396

[Cross-references]
* PubChem: 17396393
* ChEBI: 79897
* NIKKAJI: J2.794.338A
